Pathway: adenosylcobalamin biosynthesis
Organism: Actinobacillus pleuropneumoniae serotype 7 (strain AP76)

Class: Cofactor biosynthesis

Sub-pathway: precorrin-2 from uroporphyrinogen III
Step 1 of 1: Siroheme synthase, gene cysG (APP7_1934), UniProt B3GZA0, EC 2.1.1.107, 1.3.1.76, 4.99.1.4
  uroporphyrinogen III + 2 S-adenosyl-L-methionine = precorrin-2 + 2 S-adenosyl-L-homocysteine + H(+) [RHEA:32459]
  precorrin-2 + NAD(+) = sirohydrochlorin + NADH + 2 H(+) [RHEA:15613]
  siroheme + 2 H(+) = sirohydrochlorin + Fe(2+) [RHEA:24360]
  Function: Multifunctional enzyme that catalyzes the SAM-dependent methylations of uroporphyrinogen III at position C-2 and C-7 to form precorrin-2 via precorrin-1. Then it catalyzes the NAD-dependent ring dehydrogenation of precorrin-2 to yield sirohydrochlorin. Finally, it catalyzes the ferrochelation of sirohydrochlorin to yield siroheme.
  Evidence for the pathway: by sequence model

Sub-pathway: sirohydrochlorin from precorrin-2
Step 1 of 1: Siroheme synthase, gene cysG (APP7_1934), UniProt B3GZA0, EC 2.1.1.107, 1.3.1.76, 4.99.1.4
  uroporphyrinogen III + 2 S-adenosyl-L-methionine = precorrin-2 + 2 S-adenosyl-L-homocysteine + H(+) [RHEA:32459]
  precorrin-2 + NAD(+) = sirohydrochlorin + NADH + 2 H(+) [RHEA:15613]
  siroheme + 2 H(+) = sirohydrochlorin + Fe(2+) [RHEA:24360]
  Evidence for the pathway: by sequence model
